Phosphatase: ACP1 (acid phosphatase 1)
Species: Homo sapiens
Database: DEPOD

Protein substrates and sites (15):
- ACP1 (acid phosphatase 1): (in vitro); PMID 8576112, 16890200
- AKT1 (AKT serine/threonine kinase 1): Ser-473 HFPQFsYSASG (in vivo); PMID 17353188
- CTNNB1 (catenin beta 1): (in vivo); PMID 12438242, 16287083
- EGFR (epidermal growth factor receptor): (in vitro); PMID 9784386, 2787757, 7532092
- FABP4 (fatty acid binding protein 4): (in vitro); PMID 1304913
- FCGR2A (Fc gamma receptor IIa): (in vitro and in vivo); PMID 17537991
- INSR (insulin receptor): (in vivo); PMID 17353188, 9299573
- KDR (kinase insert domain receptor): (in vitro and in vivo); PMID 10608891
- LAT (linker for activation of T cells): (in vitro); PMID 17537991
- PDGFRB (platelet derived growth factor receptor beta): Tyr-857 MRDSNyISKGS (in vitro and in vivo); PMID 12149261
- PTK2 (protein tyrosine kinase 2): (in vitro and in vivo); PMID 12055185
- SLC4A1 (solute carrier family 4 member 1 (Diego blood group)): (in vitro); PMID 2418829
- SRC (SRC proto-oncogene, non-receptor tyrosine kinase): Tyr-424, Tyr-535 IEDNEyTARQG, STEPQyQPGEN (in vitro and in vivo); PMID 19088431
- STAT5A (signal transducer and activator of transcription 5A): (in vitro and in vivo); PMID 14637146
- ZAP70 (zeta chain of T cell receptor associated protein kinase 70): Tyr-292 LNSDGyTPEPA (in vitro); PMID 11976341
